Mapkapk2 (MGI:MGI:109298)
GO-CAM causal activity model. Organism: Mus musculus.

Annotated activities:
- Mapkapk2 acts causally upstream of or within inner ear development [direct assay: PMID 21795542]
- Mapkapk2 acts causally upstream of or within positive regulation of tumor necrosis factor production (occurs in macrophage) [mutant phenotype: PMID 24020373]
- Mapkapk2 acts causally upstream of or within p38MAPK cascade [mutant phenotype: PMID 24020373]
- Mapkapk2 acts causally upstream of or within mRNA stabilization [mutant phenotype: PMID 11741878]
- Mapkapk2 has protein serine/threonine kinase activity; input Ube2j1 [direct assay: PMID 24020373]
- Mapkapk2 has protein serine/threonine kinase activity [sequence orthology: GO_REF:0000008]
Other statements:
- Mapkapk2 (located in cytoplasm) [direct assay: PMID 15538386]
- Mapkapk2 (located in nucleus) [direct assay: PMID 15538386]